Target: VOPP1
Organism: Homo sapiens
Identifier: Q96AW1
Protein name: WW domain binding protein VOPP1

Regulation collected from pathway and interaction resources:
1. PBK (Lymphokine-activated killer T-cell-originated protein kinase) acts on VOPP1 [PhosphoPoint, SPIKE; PMID 16169070]
2. AR (Androgen receptor) regulates transcription of VOPP1 [HTRIdb; PMID 20610535]
3. FOXP3 (Forkhead box protein P3) regulates transcription of VOPP1 [HTRIdb; PMID 20554955]
4. hsa-miR-218 targets the mRNA of VOPP1 [miRTarBase, miRecords; PMID 19890957, 23243056]
5. Binding partners, no direction known: WWOX [HINT, IntAct; PMID 30285739, 33961781]

Intercellular roles and location: intracellular, transmembrane, transmembrane predicted